Reaction: 3 Hydroxyphenylacetic acid (MNXM1363627) + CoA (MNXM727276) = 3-hydroxyphenylacetyl-CoA (MNXM36544) + H2O (WATER)
Not balanced or not checked.
Compounds:
- 3 Hydroxyphenylacetic acid (MNXM1363627; biggM:3hoxpac)
- CoA (MNXM727276; chebi:57287), C21H32N7O16P3S, charge -4, SMILES CC(C)(COP(=O)([O-])OP(=O)([O-])OC[C@H]1O[C@@H](N2C=NC3=C2N=CN=C3N)[C@H](O)[C@@H]1OP(=O)([O-])[O-])[C@@H](O)C(=O)NCCC(=O)NCCS
- 3-hydroxyphenylacetyl-CoA (MNXM36544; chebi:189556), C29H38N7O18P3S, charge -4, SMILES CC(C)(COP(=O)([O-])OP(=O)([O-])OC[C@H]1O[C@@H](N2C=NC3=C2N=CN=C3N)[C@H](O)[C@@H]1OP(=O)([O-])[O-])[C@@H](O)C(=O)NCCC(=O)NCCSC(=O)CC1=CC=CC(O)=C1
- H2O (WATER; mnx:WATER), H2O, charge 0, SMILES [H]O[H]

The same reaction in each source database:
- BiGG: Coenzyme A + 3 Hydroxyphenylacetic acid C8H8O3 = H2O H2O + 3 Hydroxyphenylacetyl CoA C29H42N7O18P3S

Names: Phenylacetyl CoA thioesterase; acyl-CoA hydrolase; 4-hydroxybenzoyl-CoA thioesterase
EC numbers: 3.1.2; 3.1.2.20 (acyl-CoA hydrolase); 3.1.2.23 (4-hydroxybenzoyl-CoA thioesterase)
Source identifiers: BiGG 3PHACTE
MetaNetX MNXR198857
